Pathway figure: Balance of angiotensin (Ang) II and Ang-(1–7) in the renin-angiotensin system (RAS)
Paper: SARS-CoV-2, COVID-19, and the Renin-Angiotensin System: Pressing Needs and Best Research Practices. Matthew A. Sparks, et al. Hypertension. ;76(5):1350-1367. PMC7685174, F1
Text mining of the figure suggests these Homo sapiens genes: ACE, ACE2, TOMT
Text mining of the figure suggests these Mus musculus genes: Ace, Ace2, Tomt

Caption: A, In health, the RAS is in balance: blood pressure is normal, and no disease develops. B, With perturbations from various disease states (eg, hypertension or SARS-CoV-2 infection), there is a shift towards the ACE/Ang II pathway and away from the ACE2/Ang-(1–7) pathway. ACE: angiotensin-converting enzyme, ACE2: angiotensin-converting enzyme 2, AT1R: type 1 Ang II receptor. Figure adapted from South et al.
